Caption: A simplified network map of the folate pool and relevant pathways, including purine biosynthesis and salvage, and folate biosynthesisWhite lines denote reactions and arrows for direction; sets of reactions have adjacent dark-grey arrows for direction. Dashed white lines denote several reactions and are condensed for clarity, with labels stating the number of intermediary reactions. Red circles with a black bar denote reactions where trimethoprim and sulfamethoxazole exert their anti-folate effects, and metabolites/macromolecules/reactions with a light brown box denote components of metabolism affected by anti-folate drugs. Metabolites that are present in growth media, which elicit a bactericidal activity, are annotated with three teal plus signs. ATP is highlighted with the same teal color to emphasize its position in the network. Dihydrofolate reductase (DHFR) is the only reaction labeled in the network map due to its significance as the target for trimethoprim. Reactions and pathways are derived from EcoCyc v21
Paper: Metabolic reconstruction reveals ATP salvage as a key response to trimethoprim treatment. Cailean Carter, et al. iScience. 2026 Apr 17;29(4). PMC13091032, F1
Pathway figure: Metabolic reconstruction reveals ATP salvage as a key response to trimethoprim treatment
